Reaction: S-adenosyl-L-methionine:arsenous acid As-methyltransferase
KEGG reaction R12917

## Equation
S-Adenosyl-L-methionine + Arsenic triglutathione + Thioredoxin + 2 H2O <=> S-Adenosyl-L-homocysteine + Methanearsonous acid + 3 Glutathione + Thioredoxin disulfide

## Compounds
H2O (C00001, H2O)
S-Adenosyl-L-methionine (C00019, C15H22N6O5S)
S-Adenosyl-L-homocysteine (C00021, C14H20N6O5S)
Glutathione (C00051, C10H17N3O6S)
Thioredoxin (C00342, C10H14N4O4S2R4)
Thioredoxin disulfide (C00343, C10H12N4O4S2R4)
Methanearsonous acid (C07295, CH5AsO2)
Arsenic triglutathione (C22431, C30H48AsN9O18S3)

## Enzymes
arsenite methyltransferase (EC 2.1.1.137)

## Cross-references
RHEA: 69463
